# Ouabain Drug Metabolism Action Pathway (PW145183)

Organism: Homo sapiens
Category: Drug Action

## Compounds and other labels in the diagram
Ouabain